Pathway figure: Intercellular interactions in the tumour microenvironment
Paper: Recapitulating the tumour microenvironment: advancing personalised radiation therapy through organoid technology. Zhen Lan, et al. J Exp Clin Cancer Res. 2026;45(NA). PMC13041451, F1

Caption: Intercellular interactions in the tumour microenvironment. a The paracrine crosstalk between tumor cells and stromal cells, mediated by factors such as TGF-β. b CSF signaling-mediated crosstalk between SULT1E1 + tumor cells and macrophages. c Radiation-induced cytokine secretion (such as IL-6) from CAFs activates the β-catenin pathway in tumor cells
